Gm1110 mouse PMID:17166261
Organism: Mus musculus
Type: Gene Ontology causal activity model

Activities:
1. activity of Gm1110 [direct assay: PMID 17166261]
   occurs in: epididymis [PMID 17166261]
2. activity of Gm1110 [direct assay: PMID 17166261]
   is causally upstream of or within response to steroid hormone [direct assay: PMID 17166261]

Gene products: Gm1110